Acrolein
Rattus norvegicus, Comparative Toxicogenomics Database, MeSH D000171

Acrolein results in increased expression of mRNA:
- Adora2a, Adra2a, Akr1b10, Apold1, Areg, Ccl20, Ccnb2-ps2, Cdkn1a, Cebpb, Cebpd, Ch25h, Cxcl2, Cxcl3, Dnajb1, Dnajb4, Dusp9, Egr1, Fkbp5, Fosb, Ftl1, Gadd45b, Gclm, Gdf15, Gpr153, Gpr3, Hamp, Hap1, Hint1, Hspa1l, Igfbp6, Il1r2, Junb, Jund, Krt17, Cimap2, Maff, Map2k3, Map3k6, Mc1r, Myc, Necab2, Nfkbia, Per1, Plaur, Plk3, Ppp1r14a, Prmt8, Pttg1, Rela, Retnla, Rgs16, Rpl17, Rpl23a, Rpl32l3, Rpl37, Rps18, Sele, Serpine1, Serpinf1, Slc13a3, Slc16a5, Slc7a11, Smarcd3, Sqstm1, Srxn1, Sult1c2al1, Tnfrsf12a, Tnfrsf1a, Tsc22d3, Txnrd1, Zfand2a (PMID 38090360)
- Ccl2, Cox4i1, Cs, Dnmt1, Hk2, Opa1, Ppargc1b, Sod2 (PMID 35150775)
- Atf3, Atf4, Ddit3, Hsp90b1, Hspa5 (PMID 28119953)
- Cxcl1, Gclc, Hmox1, Nqo1 (PMID 25145656)
- Gsta1, Gsta4 (PMID 9799558)
- Icam1, Tfam (PMID 36806656)
- Il1b, Il6 (PMID 21265103)
- Bax (PMID 29414845)
- Casp3 (PMID 19815060)
- Faslg (PMID 27238871)
- Muc5ac (PMID 19464576)
- Nfkb1 (PMID 21265102)

Acrolein results in decreased expression of mRNA:
- Ahr, Armc3, Card9, Clcn5, Cx3cr1, Cxxc4, Cysltr1, Ednra, Fut4, Fzd10, Gfod1, Gmnc, Hacd3, Heg1, Hpse2, Il17rd, Irs1, Kcnj16, Kcnrg, Lgr4, Lrrc74b, Mfap3l, Nat8, Pcdha4, Pou2af3, Prdm1, Prickle2, Scd, Six4, Slc26a2, Slc5a8, Spata18, Themis, Ush2a, ZNF462 (PMID 38090360)
- Cxcl1, Fis1, Nrf1, Ppara, Ppargc1a, Sdhb, Slc2a4 (PMID 35150775)
- Bcl2 (PMID 29414845)
- Bdnf (PMID 16337876)
- Pdk4 (PMID 36806656)

Acrolein results in increased expression of protein:
- Adam10, Gfap, Nlrp3 (PMID 31639409)
- Alb, Ifng, Tnf (PMID 38090360)
- Atf3, Atf4, Ddit3 (PMID 28119953)
- Bnip3, Hk2, Sqstm1 (PMID 35150775)
- Ager, App (PMID 29355571)
- Bax, Hspa5 (PMID 29414845)
- Calca, Tac1 (PMID 1696540)
- Il1b, Il6 (PMID 21265103)
- Muc5ac, Rela (PMID 19464576)
- Bace1 (PMID 23296102)
- Gabarapl1 (PMID 36806656)
- Gsta4 (PMID 9799558)
- Gstp1 (PMID 11600134)
- Nfkb1 (PMID 21265102)
- Nos2 (PMID 22961095)

Acrolein affects the expression of mRNA:
- Ackr1, Apoa1, Atf4, Ccl2, Creb3l3, Fos, Fosl1, Fyn, Gnat1, Hspa8, Jun, Mafg, Map3k14, Nos3, Osm, P2ry1, Ptgdr, Sgk1, Six1, Socs3, Thbd, Tsku (PMID 38090360)
- Hmox1 (PMID 22954530)
- Nfkbia (PMID 35150775)

Acrolein results in decreased expression of protein:
- Bnip3l, Ppargc1a, Tomm20 (PMID 35150775)
- Bdnf, Ntrk2 (PMID 29355571)
- Adam10 (PMID 23296102)
- Bcl2 (PMID 29414845)
- Cxcl1 (PMID 38090360)
- Slc1a3 (PMID 31639409)

Acrolein results in increased phosphorylation of protein:
- Mapk1, Mapk3, Mapk14, Mapk8 (PMID 12487375)
- Creb1, Rela (PMID 31639409)
- Egfr (PMID 20359552)
- Nfkbia (PMID 19464576)

Acrolein binds to protein:
- Atp1a3, Cs, Gapdh, Gnb1, Mdh2, Tubb4a (PMID 17023561)

Acrolein results in increased cleavage of protein:
- Casp1, Casp3, Cdh2, Parp1 (PMID 31639409)

Acrolein results in increased secretion of protein:
- CXCL8, Il1b, Tnf (PMID 19464576)
- Gpt (PMID 12755590)

Acrolein results in decreased activity of protein:
- Gsr (PMID 14673659)
- Hadh (PMID 36806656)
- Ogdh (PMID 16725382)
- Sod2 (PMID 34238125)

Acrolein results in increased activity of protein:
- Casp3 (PMID 16337876)
- Trpa1 (PMID 18568077)

Acrolein affects the activity of protein:
- Hadh (PMID 35150775)
- Mgst1 (PMID 28780321)

Acrolein affects the localization of protein:
- Nfe2l2 (PMID 25145656)
- Prkcd (PMID 12755590)

Acrolein results in decreased cleavage of protein:
- Casp3 (PMID 35150775)

Interactions in context:
- ADAM10 protein affects the reaction [Acrolein results in increased cleavage of CASP1 protein] (PMID 31639409)
- ADAM10 protein affects the reaction [Acrolein results in increased expression of and results in increased cleavage of IL1B protein] (PMID 31639409)
- ADAM10 protein affects the reaction [Acrolein results in increased expression of NLRP3 protein] (PMID 31639409)
- ADH1 protein affects the reduction of Acrolein (PMID 12604195)
- AKR1A1 protein affects the reduction of Acrolein (PMID 12604195)
- [AKR1B8 protein co-treated with NADP] affects the reduction of Acrolein (PMID 18845131)
- AKR7A3 protein affects the metabolism of Acrolein (PMID 15019089)
- AKR7A3 protein results in decreased susceptibility to Acrolein (PMID 15019089)
- [ferric oxide analog co-treated with Acrolein] results in increased phosphorylation of AKT1 protein (PMID 24847785)
- ALDH3A2 protein affects the oxidation of Acrolein (PMID 12604195)
- [Acrolein results in increased phosphorylation of MAPK14 protein] which results in increased phosphorylation of ATF2 protein (PMID 12487375)
- 3,4-dihydroxyphenylethanol inhibits the reaction [Acrolein results in increased expression of BAX mRNA] (PMID 29414845)
- 3,4-dihydroxyphenylethanol inhibits the reaction [Acrolein results in increased expression of BAX protein] (PMID 29414845)
- Acrolein promotes the reaction [Isoproterenol results in increased expression of BAX mRNA] (PMID 29414845)
- Acrolein promotes the reaction [Isoproterenol results in increased expression of BAX protein] (PMID 29414845)
- [Acrolein results in increased susceptibility to Isoproterenol] which results in increased expression of BAX protein (PMID 29414845)
- oleuropein inhibits the reaction [Acrolein results in increased expression of BAX mRNA] (PMID 29414845)
- oleuropein inhibits the reaction [Acrolein results in increased expression of BAX protein] (PMID 29414845)
- Plant Extracts inhibits the reaction [Acrolein promotes the reaction [Isoproterenol results in increased expression of BAX mRNA]] (PMID 29414845)
- Plant Extracts inhibits the reaction [Acrolein promotes the reaction [Isoproterenol results in increased expression of BAX protein]] (PMID 29414845)
- Plant Extracts inhibits the reaction [[Acrolein results in increased susceptibility to Isoproterenol] which results in increased expression of BAX protein] (PMID 29414845)
- 3,4-dihydroxyphenylethanol inhibits the reaction [Acrolein results in decreased expression of BCL2 mRNA] (PMID 29414845)
- 3,4-dihydroxyphenylethanol inhibits the reaction [Acrolein results in decreased expression of BCL2 protein] (PMID 29414845)
- Acrolein promotes the reaction [Isoproterenol results in decreased expression of BCL2 mRNA] (PMID 29414845)
- [Acrolein results in increased susceptibility to Isoproterenol] which results in decreased expression of BCL2 protein (PMID 29414845)
- oleuropein inhibits the reaction [Acrolein results in decreased expression of BCL2 mRNA] (PMID 29414845)
- oleuropein inhibits the reaction [Acrolein results in decreased expression of BCL2 protein] (PMID 29414845)
- Plant Extracts inhibits the reaction [Acrolein promotes the reaction [Isoproterenol results in decreased expression of BCL2 mRNA]] (PMID 29414845)
- Plant Extracts inhibits the reaction [[Acrolein results in increased susceptibility to Isoproterenol] which results in decreased expression of BCL2 protein] (PMID 29414845)
- CREBBP protein inhibits the reaction [Acrolein results in decreased expression of BDNF mRNA] (PMID 16337876)
- N-(1,2,3,5,6,7-hexahydro-S-indacen-4-ylcarbamoyl)-4-(2-hydroxy-2-propanyl)-2-furansulfonamide inhibits the reaction [Acrolein results in increased cleavage of CASP1 protein] (PMID 31639409)
- SB 203580 inhibits the reaction [Acrolein results in increased cleavage of CASP1 protein] (PMID 31639409)
- 3-(formylhydroxyamino)-2-(3-phenyl-1-propyl)butanoic acid (2,2-dimethyl-1-methylcarbamoyl-1-propyl)amide inhibits the reaction [Acrolein results in increased cleavage of CASP3 protein] (PMID 31639409)
- 3-(formylhydroxyamino)-2-(3-phenyl-1-propyl)butanoic acid (2,2-dimethyl-1-methylcarbamoyl-1-propyl)amide inhibits the reaction [Acrolein results in increased cleavage of CDH2 protein] (PMID 31639409)
- [ferric oxide analog co-treated with Acrolein] results in decreased expression of CDKN1B protein (PMID 24847785)
- 3-(formylhydroxyamino)-2-(3-phenyl-1-propyl)butanoic acid (2,2-dimethyl-1-methylcarbamoyl-1-propyl)amide inhibits the reaction [Acrolein results in increased phosphorylation of CREB1 protein] (PMID 31639409)
- Rosiglitazone inhibits the reaction [Acrolein results in increased secretion of CXCL8 protein] (PMID 19464576)
- 3,4-dihydroxyphenylethanol inhibits the reaction [Acrolein results in increased expression of DDIT3 mRNA] (PMID 29414845)
- 3,4-dihydroxyphenylethanol inhibits the reaction [Acrolein results in increased expression of DDIT3 protein] (PMID 29414845)
- Acrolein promotes the reaction [Isoproterenol results in increased expression of DDIT3 mRNA] (PMID 29414845)
- [Acrolein results in increased susceptibility to Isoproterenol] which results in increased expression of DDIT3 protein (PMID 29414845)
- oleuropein inhibits the reaction [Acrolein results in increased expression of DDIT3 protein] (PMID 29414845)
- Plant Extracts inhibits the reaction [Acrolein promotes the reaction [Isoproterenol results in increased expression of DDIT3 mRNA]] (PMID 29414845)
- Plant Extracts inhibits the reaction [[Acrolein results in increased susceptibility to Isoproterenol] which results in increased expression of DDIT3 protein] (PMID 29414845)
- Mevalonic Acid inhibits the reaction [Simvastatin inhibits the reaction [Acrolein results in increased phosphorylation of EGFR protein]] (PMID 20359552)
- Simvastatin inhibits the reaction [Acrolein results in increased phosphorylation of EGFR protein] (PMID 20359552)
- Acrolein promotes the reaction [Zidovudine results in increased expression of FASLG mRNA] (PMID 27238871)
- Hydralazine inhibits the reaction [Acrolein promotes the reaction [Zidovudine results in increased expression of FASLG mRNA]] (PMID 27238871)
- Hydralazine inhibits the reaction [Acrolein results in increased expression of FASLG mRNA] (PMID 27238871)
- Hydralazine inhibits the reaction [Zidovudine promotes the reaction [Acrolein results in increased expression of FASLG mRNA]] (PMID 27238871)
- Zidovudine promotes the reaction [Acrolein results in increased expression of FASLG mRNA] (PMID 27238871)
- [1,2-dithiol-3-thione results in increased activity of GCLC protein] which results in decreased susceptibility to Acrolein (PMID 12535742)
- 3-(formylhydroxyamino)-2-(3-phenyl-1-propyl)butanoic acid (2,2-dimethyl-1-methylcarbamoyl-1-propyl)amide inhibits the reaction [Acrolein results in increased expression of GFAP protein] (PMID 31639409)
- 15-deoxyprostaglandin J2 promotes the reaction [Acrolein results in increased secretion of GPT protein] (PMID 14657518)
- chelerythrine inhibits the reaction [Acrolein results in increased secretion of GPT protein] (PMID 12755590)
- rottlerin inhibits the reaction [Acrolein results in increased secretion of GPT protein] (PMID 12755590)
- GSTA5 protein results in decreased susceptibility to Acrolein (PMID 12076520)
- 3,4-dihydroxyphenylethanol inhibits the reaction [Acrolein results in increased expression of HSPA5 mRNA] (PMID 29414845)
- 3,4-dihydroxyphenylethanol inhibits the reaction [Acrolein results in increased expression of HSPA5 protein] (PMID 29414845)
- Acrolein promotes the reaction [Isoproterenol results in increased expression of HSPA5 mRNA] (PMID 29414845)
- [Acrolein results in increased susceptibility to Isoproterenol] which results in increased expression of HSPA5 protein (PMID 29414845)
- oleuropein inhibits the reaction [Acrolein results in increased expression of HSPA5 protein] (PMID 29414845)
- Plant Extracts inhibits the reaction [Acrolein promotes the reaction [Isoproterenol results in increased expression of HSPA5 mRNA]] (PMID 29414845)
- Plant Extracts inhibits the reaction [[Acrolein results in increased susceptibility to Isoproterenol] which results in increased expression of HSPA5 protein] (PMID 29414845)
- 3-(formylhydroxyamino)-2-(3-phenyl-1-propyl)butanoic acid (2,2-dimethyl-1-methylcarbamoyl-1-propyl)amide inhibits the reaction [Acrolein results in increased cleavage of IL1B protein] (PMID 31639409)
- 3-(formylhydroxyamino)-2-(3-phenyl-1-propyl)butanoic acid (2,2-dimethyl-1-methylcarbamoyl-1-propyl)amide inhibits the reaction [Acrolein results in increased expression of and results in increased secretion of IL1B protein] (PMID 31639409)
- Acrolein results in increased expression of and results in increased cleavage of IL1B protein (PMID 31639409)
- Enalapril inhibits the reaction [Acrolein results in increased expression of IL1B mRNA] (PMID 21265103)
- Enalapril inhibits the reaction [Acrolein results in increased expression of IL1B protein] (PMID 21265103)
- N-(1,2,3,5,6,7-hexahydro-S-indacen-4-ylcarbamoyl)-4-(2-hydroxy-2-propanyl)-2-furansulfonamide inhibits the reaction [Acrolein results in increased cleavage of IL1B protein] (PMID 31639409)
- Rosiglitazone inhibits the reaction [Acrolein results in increased secretion of IL1B protein] (PMID 19464576)
- SB 203580 inhibits the reaction [Acrolein results in increased cleavage of IL1B protein] (PMID 31639409)
- SB 203580 inhibits the reaction [Acrolein results in increased expression of and results in increased secretion of IL1B protein] (PMID 31639409)
- Enalapril inhibits the reaction [Acrolein results in increased expression of IL6 mRNA] (PMID 21265103)
- Enalapril inhibits the reaction [Acrolein results in increased expression of IL6 protein] (PMID 21265103)
- [Acrolein results in increased phosphorylation of MAPK8 protein] which results in increased phosphorylation of JUN protein (PMID 12487375)
- pyrazolanthrone inhibits the reaction [Acrolein results in increased phosphorylation of JUN protein] (PMID 16337876)
- [ferric oxide analog co-treated with Acrolein] results in decreased expression of LAMP1 protein (PMID 24847785)
- [ferric oxide analog co-treated with Acrolein] results in increased phosphorylation of MAPK1 protein (PMID 24847785)
- Mevalonic Acid inhibits the reaction [Simvastatin inhibits the reaction [Acrolein results in increased phosphorylation of MAPK1 protein]] (PMID 20359552)
- Simvastatin inhibits the reaction [Acrolein results in increased phosphorylation of MAPK1 protein] (PMID 20359552)
- SB 203580 inhibits the reaction [Acrolein results in increased phosphorylation of MAPK14 protein] (PMID 12487375)
- [ferric oxide analog co-treated with Acrolein] results in increased phosphorylation of MAPK3 protein (PMID 24847785)
- Mevalonic Acid inhibits the reaction [Simvastatin inhibits the reaction [Acrolein results in increased phosphorylation of MAPK3 protein]] (PMID 20359552)
- Simvastatin inhibits the reaction [Acrolein results in increased phosphorylation of MAPK3 protein] (PMID 20359552)
- SB 203580 promotes the reaction [Acrolein results in increased phosphorylation of MAPK8 protein] (PMID 12487375)
- Rosiglitazone inhibits the reaction [Acrolein results in increased expression of MUC5AC mRNA] (PMID 19464576)
- Rosiglitazone inhibits the reaction [Acrolein results in increased expression of MUC5AC protein] (PMID 19464576)
- Simvastatin inhibits the reaction [Acrolein results in increased expression of MUC5AC mRNA] (PMID 20359552)
- Simvastatin inhibits the reaction [Acrolein results in increased expression of MUC5AC protein] (PMID 20359552)
- Enalapril inhibits the reaction [Acrolein results in increased expression of NFKB1 mRNA] (PMID 21265102)
- Enalapril inhibits the reaction [Acrolein results in increased expression of NFKB1 protein] (PMID 21265102)
- Rosiglitazone inhibits the reaction [Acrolein results in increased phosphorylation of NFKBIA protein] (PMID 19464576)
- 3-(formylhydroxyamino)-2-(3-phenyl-1-propyl)butanoic acid (2,2-dimethyl-1-methylcarbamoyl-1-propyl)amide inhibits the reaction [Acrolein results in increased expression of NLRP3 protein] (PMID 31639409)
- SB 203580 inhibits the reaction [Acrolein results in increased expression of NLRP3 protein] (PMID 31639409)
- pimagedine inhibits the reaction [Acrolein results in increased expression of NOS2 protein] (PMID 22961095)
- Linoleic Acids, Conjugated inhibits the reaction [Acrolein results in decreased activity of OGDH protein] (PMID 34238125)
- 3-(formylhydroxyamino)-2-(3-phenyl-1-propyl)butanoic acid (2,2-dimethyl-1-methylcarbamoyl-1-propyl)amide inhibits the reaction [Acrolein results in increased cleavage of PARP1 protein] (PMID 31639409)
- [PTGR1 protein co-treated with NADP] affects the reduction of Acrolein (PMID 11524419)
- 3-(formylhydroxyamino)-2-(3-phenyl-1-propyl)butanoic acid (2,2-dimethyl-1-methylcarbamoyl-1-propyl)amide inhibits the reaction [Acrolein results in increased phosphorylation of RELA protein] (PMID 31639409)
- Rosiglitazone affects the reaction [Acrolein results in increased expression of RELA protein] (PMID 19464576)
- SB 203580 inhibits the reaction [Acrolein results in increased phosphorylation of RELA protein] (PMID 31639409)
- [ferric oxide analog co-treated with Acrolein] results in increased expression of RIPK1 protein (PMID 24847785)
- [ferric oxide analog co-treated with Acrolein] results in increased expression of RIPK3 protein (PMID 24847785)
- 3-(formylhydroxyamino)-2-(3-phenyl-1-propyl)butanoic acid (2,2-dimethyl-1-methylcarbamoyl-1-propyl)amide inhibits the reaction [Acrolein results in decreased expression of SLC1A3 protein] (PMID 31639409)
- SLC25A4 protein binds to Acrolein (PMID 17385840)
- Linoleic Acids, Conjugated inhibits the reaction [Acrolein results in decreased activity of SOD2 protein] (PMID 34238125)
- Mevalonic Acid inhibits the reaction [Simvastatin inhibits the reaction [Acrolein results in increased secretion of TNF protein]] (PMID 20359552)
- Rosiglitazone inhibits the reaction [Acrolein results in increased secretion of TNF protein] (PMID 19464576)
- Simvastatin inhibits the reaction [Acrolein results in increased secretion of TNF protein] (PMID 20359552)
- [ferric oxide analog co-treated with Acrolein] results in increased expression of TP53 protein (PMID 24847785)

Effects on cell and tissue processes:
- Acrolein affects ATP metabolic process, in Brain, Mitochondria (PMID 34238125)
- [Acrolein affects ATP metabolic process] which results in decreased abundance of Adenosine Triphosphate, in Brain, Mitochondria (PMID 34238125)
- Linoleic Acids, Conjugated inhibits the reaction [[Acrolein affects ATP metabolic process] which results in decreased abundance of Adenosine Triphosphate], in Brain, Mitochondria (PMID 34238125)
- Acrolein promotes the reaction [Capsaicin results in increased blood circulation], in Meningeal Arteries (PMID 25724913)
- Acrolein promotes the reaction [mustard oil results in increased blood circulation], in Meningeal Arteries (PMID 25724913)
- Acrolein results in increased blood circulation, in Meningeal Arteries (PMID 25077949)
- resiniferatoxin inhibits the reaction [Acrolein results in increased blood circulation], in Meningeal Arteries (PMID 25077949)
- Acrolein results in increased cell death, in Hepatocytes, Cells, Cultured (PMID 27238871)
- Acrolein results in increased cell death, in Liver, Cell Line, Tumor (PMID 28119953)
- Carnosine inhibits the reaction [Acrolein results in increased cell death], in Liver, Cell Line, Tumor (PMID 28119953)
- Hydralazine inhibits the reaction [Acrolein results in increased cell death], in Liver, Cell Line, Tumor (PMID 28119953)
- Zidovudine promotes the reaction [Acrolein results in increased cell death], in Hepatocytes, Cells, Cultured (PMID 27238871)
- Acrolein results in decreased cell population proliferation, in Myocytes, Cardiac, Cell Line (PMID 24847785)
- Deferoxamine inhibits the reaction [ferric oxide analog promotes the reaction [Acrolein results in decreased cell population proliferation]], in Myocytes, Cardiac, Cell Line (PMID 24847785)
- diphenyleneiodonium inhibits the reaction [ferric oxide analog promotes the reaction [Acrolein results in decreased cell population proliferation]], in Myocytes, Cardiac, Cell Line (PMID 24847785)
- ferric oxide analog promotes the reaction [Acrolein results in decreased cell population proliferation], in Myocytes, Cardiac, Cell Line (PMID 24847785)
- necrostatin-1 inhibits the reaction [ferric oxide analog promotes the reaction [Acrolein results in decreased cell population proliferation]], in Myocytes, Cardiac, Cell Line (PMID 24847785)
- pyrazolanthrone inhibits the reaction [ferric oxide analog promotes the reaction [Acrolein results in decreased cell population proliferation]], in Myocytes, Cardiac, Cell Line (PMID 24847785)
- U 0126 inhibits the reaction [ferric oxide analog promotes the reaction [Acrolein results in decreased cell population proliferation]], in Myocytes, Cardiac, Cell Line (PMID 24847785)
- 3-(formylhydroxyamino)-2-(3-phenyl-1-propyl)butanoic acid (2,2-dimethyl-1-methylcarbamoyl-1-propyl)amide inhibits the reaction [Acrolein results in decreased cellular metabolic process], in Astrocytes, Cell Line (PMID 31639409)
- Acrolein results in decreased cellular metabolic process, in Astrocytes, Cell Line (PMID 31639409)
- [Plant Extracts results in decreased cellular response to aldehyde] which results in decreased susceptibility to Acrolein, in Myocytes, Cardiac (PMID 29414845)
- Acrolein results in increased cellular response to DNA damage stimulus, in Hepatocytes, Cells, Cultured (PMID 27238871)
- Hydralazine inhibits the reaction [Acrolein results in increased cellular response to DNA damage stimulus], in Hepatocytes, Cells, Cultured (PMID 27238871)
- Hydralazine inhibits the reaction [Zidovudine promotes the reaction [Acrolein results in increased cellular response to DNA damage stimulus]], in Hepatocytes, Cells, Cultured (PMID 27238871)
- Zidovudine promotes the reaction [Acrolein results in increased cellular response to DNA damage stimulus], in Hepatocytes, Cells, Cultured (PMID 27238871)
- Acrolein results in decreased cytochrome-c oxidase activity, in Brain, Mitochondria (PMID 34238125)
- Linoleic Acids, Conjugated inhibits the reaction [Acrolein results in decreased cytochrome-c oxidase activity], in Brain, Mitochondria (PMID 34238125)
- Acrolein affects glucose metabolic process, in Blood (PMID 28541489)
- [ferric oxide analog co-treated with Acrolein] results in decreased glutathione biosynthetic process, in Myocytes, Cardiac, Cell Line (PMID 24847785)
- Acrolein affects glutathione metabolic process, in Brain, Mitochondria (PMID 34238125)
- [Acrolein affects glutathione metabolic process] which results in decreased abundance of Glutathione, in Brain, Mitochondria (PMID 34238125)
- Acrolein results in increased glutathione metabolic process, in Cerebral Cortex (PMID 29355571)
- [Acrolein results in increased glutathione metabolic process] which results in decreased abundance of Glutathione, in Hippocampus (PMID 29355571)
- [Acrolein results in increased glutathione metabolic process] which results in decreased abundance of Glutathione, in Cerebral Cortex (PMID 29355571)
- Acrolein results in decreased glutathione peroxidase activity, in Brain, Mitochondria (PMID 34238125)
- [ferric oxide analog co-treated with Acrolein] results in decreased glutathione peroxidase activity, in Myocytes, Cardiac, Cell Line (PMID 24847785)
- Linoleic Acids, Conjugated inhibits the reaction [Acrolein results in decreased glutathione peroxidase activity], in Brain, Mitochondria (PMID 34238125)
- Acrolein results in increased hydrogen peroxide biosynthetic process, in Myocytes, Cardiac, Cell Line (PMID 24847785)
- ferric oxide analog affects the reaction [Acrolein results in increased hydrogen peroxide biosynthetic process], in Myocytes, Cardiac, Cell Line (PMID 24847785)
- Acrolein results in increased inflammatory response, in Nose (PMID 28541489)
- Acrolein results in increased inflammatory response, in Lung (PMID 28541489)
- Acrolein results in decreased isocitrate dehydrogenase (NADP+) activity, in Brain, Mitochondria (PMID 34238125)
- Linoleic Acids, Conjugated inhibits the reaction [Acrolein results in decreased isocitrate dehydrogenase (NADP+) activity], in Brain, Mitochondria (PMID 34238125)
- Acrolein affects lactate metabolic process, in Lung (PMID 35150775)
- [Acrolein affects lactate metabolic process] which results in increased abundance of Lactic Acid, in Lung (PMID 35150775)
- Acrolein affects lipid metabolic process, in Blood (PMID 28541489)
- Acrolein affects lipid oxidation, in Brain, Mitochondria (PMID 34238125)
- [Acrolein affects lipid oxidation] which results in increased abundance of Malondialdehyde, in Brain, Mitochondria (PMID 34238125)
- Acrolein results in increased lipid oxidation, in Hippocampus (PMID 29355571)
- Acrolein results in increased lipid oxidation, in Cerebral Cortex (PMID 29355571)
- [Acrolein results in increased lipid oxidation] which results in increased abundance of Malondialdehyde, in Hippocampus (PMID 29355571)
- [Acrolein results in increased lipid oxidation] which results in increased abundance of Malondialdehyde, in Cerebral Cortex (PMID 29355571)
- Acrolein results in decreased NADH dehydrogenase (ubiquinone) activity, in Brain, Mitochondria (PMID 34238125)
- Linoleic Acids, Conjugated inhibits the reaction [Acrolein results in decreased NADH dehydrogenase (ubiquinone) activity], in Brain, Mitochondria (PMID 34238125)
- 3,4-dihydroxyphenylethanol inhibits the reaction [Acrolein results in increased negative regulation of cell population proliferation], in Myocytes, Cardiac, Cell Line (PMID 29414845)
- Acrolein results in increased negative regulation of cell population proliferation, in Myocytes, Cardiac, Cell Line (PMID 29414845)
- oleuropein inhibits the reaction [Acrolein results in increased negative regulation of cell population proliferation], in Myocytes, Cardiac, Cell Line (PMID 29414845)
- Acrolein results in increased negative regulation of superoxide dismutase activity, in Hippocampus (PMID 29355571)
- Acrolein results in increased phosphofructokinase activity, in Lung (PMID 35150775)
- 3,4-dihydroxyphenylethanol inhibits the reaction [Acrolein results in increased positive regulation of apoptotic process], in Myocytes, Cardiac, Cell Line (PMID 29414845)
- Acrolein results in increased positive regulation of apoptotic process, in Myocytes, Cardiac, Cell Line (PMID 29414845)
- oleuropein inhibits the reaction [Acrolein results in increased positive regulation of apoptotic process], in Myocytes, Cardiac, Cell Line (PMID 29414845)
- Acrolein promotes the reaction [Isoproterenol results in increased positive regulation of cytolysis], in Myocytes, Cardiac (PMID 29414845)
- Plant Extracts inhibits the reaction [Acrolein promotes the reaction [Isoproterenol results in increased positive regulation of cytolysis]], in Myocytes, Cardiac (PMID 29414845)
- Acrolein promotes the reaction [Isoproterenol results in increased positive regulation of macrophage chemotaxis], in Heart (PMID 29414845)
- Plant Extracts inhibits the reaction [Acrolein promotes the reaction [Isoproterenol results in increased positive regulation of macrophage chemotaxis]], in Heart (PMID 29414845)
- Acrolein results in increased positive regulation of response to drug, in Myocytes, Cardiac (PMID 29414845)
- [Acrolein results in increased positive regulation of response to drug] which results in increased susceptibility to Isoproterenol, in Myocytes, Cardiac (PMID 29414845)
- Plant Extracts inhibits the reaction [Acrolein results in increased positive regulation of response to drug], in Myocytes, Cardiac (PMID 29414845)
- Plant Extracts inhibits the reaction [[Acrolein results in increased positive regulation of response to drug] which results in increased susceptibility to Isoproterenol], in Myocytes, Cardiac (PMID 29414845)
- Acrolein results in increased protein modification process, in Liver, Cell Line, Tumor (PMID 28119953)
- GSTP1 protein affects the reaction [Acrolein results in increased protein modification process], in Liver, Cell Line, Tumor (PMID 28119953)
- Acrolein results in increased protein oxidation, in Myocytes, Cardiac, Cell Line (PMID 24847785)
- Acrolein results in increased protein oxidation, in Brain, Mitochondria (PMID 34238125)
- ferric oxide analog promotes the reaction [Acrolein results in increased protein oxidation], in Myocytes, Cardiac, Cell Line (PMID 24847785)
- Linoleic Acids, Conjugated inhibits the reaction [Acrolein results in increased protein oxidation], in Brain, Mitochondria (PMID 34238125)
- [ferric oxide analog co-treated with Acrolein] affects regulation of mitochondrial membrane potential, in Myocytes, Cardiac, Cell Line (PMID 24847785)
- Acrolein results in increased superoxide anion generation, in Myocytes, Cardiac, Cell Line (PMID 24847785)
- ferric oxide analog promotes the reaction [Acrolein results in increased superoxide anion generation], in Myocytes, Cardiac, Cell Line (PMID 24847785)
- [ferric oxide analog co-treated with Acrolein] results in decreased superoxide dismutase activity, in Myocytes, Cardiac, Cell Line (PMID 24847785)
